Organism: Bos taurus
Type: enzyme
General function: Lipid transport and metabolism

Associated metabolites
Biotin

Protein: Acetyl-CoA carboxylase, type beta (gene acacb, UniProt Q50I03, BMDBP02008)